MED16 (mediator complex subunit 16)
Signalling relations curated in SPIKE. Organism: Homo sapiens.

Interacts with: MED10 (Y2H) [PMID 17145710]; HNF4A [PMID 12101254]; MED19 (Y2H) [PMID 17145710]; MED14 (Y2H) [PMID 17145710]; MED9 (Y2H) [PMID 17145710]; ESR2 [PMID 11867769]; MED29 (Y2H) [PMID 17145710]; MED26 (Y2H) [PMID 17145710]; CDK19 (Y2H) [PMID 17145710]